# SLC13 family of sodium-dependent sulphate/carboxylate transporters
Class: transporter

Members:
Na+/sulfate cotransporter: SLC13A1 (solute carrier family 13 member 1)
Na+/dicarboxylate cotransporter 1: SLC13A2 (solute carrier family 13 member 2)
Na+/dicarboxylate cotransporter 3: SLC13A3 (solute carrier family 13 member 3)
Na+/sulfate cotransporter: SLC13A4 (solute carrier family 13 member 4)
Na+/citrate cotransporter: SLC13A5 (solute carrier family 13 member 5)